Type: protein
Organism: Homo sapiens

Curated causal relations that act on it:
Complement C1 complex (complex: C1R, C1S, Complement C1q) up-regulates the activity of [this protein] by cleavage at Gly1446 (TPLQLFEgRRNRRRR), Arg679 (EKTTRKKrNVNFQKA), Arg756 (KGQAGLQrALEILQE).
  Evidence (PMID 9087411; in vitro): The classical complement activation pathway, like the MELinitiated pathway, involves the generation of a C3-converting complex, C4b2b, through enzymatic activation of C4 and C2. In the C1 complex (C1qr2s2), this specific protease activity is exhibited by C1s after activation of this enzyme by C1r. When C4 is activated, its reactive thiol ester is exposed and C4b binds covalently to nearby amino or hydroxyl groups. The C4-activating abilities of MASP-1 and MASP-2 were compared. Activation of C4 by Ct sand MASP-2 on western blots.

MASP1 (Mannan-binding lectin serine protease 1) up-regulates the activity of [this protein] by cleavage at Gly1446 (TPLQLFEgRRNRRRR), Arg756 (KGQAGLQrALEILQE), Arg679 (EKTTRKKrNVNFQKA).
  Evidence (PMID 9087411; in vitro): The classical complement activation pathway, like the MELinitiated pathway, involves the generation of a C3-converting complex, C4b2b, through enzymatic activation of C4 and C2. In the C1 complex (C1qr2s2), this specific protease activity is exhibited by C1s after activation of this enzyme by C1r. When C4 is activated, its reactive thiol ester is exposed and C4b binds covalently to nearby amino or hydroxyl groups. The C4-activating abilities of MASP-1 and MASP-2 were compared. Activation of C4 by Ct sand MASP-2 on western blots.

MASP2 (Mannan-binding lectin serine protease 2) up-regulates the activity of [this protein] by cleavage at Arg679 (EKTTRKKrNVNFQKA), Arg756 (KGQAGLQrALEILQE), Gly1446 (TPLQLFEgRRNRRRR).
  Evidence (PMID 17204478; in vitro): MASP-2 cleaves C4 releasing [this protein] and generating C4b, which attaches covalently to the pathogen surface upon exposure of its reactive thioester. C2 binds to C4b and is also cleaved by MASP-2 to form the C3 convertase (C4b2a).

Regulated entity: C4A
Identifier: P0C0L4
Protein name: Complement C4-A